Target: PRDX2
Organism: Homo sapiens
Identifier: P32119
Protein name: Peroxiredoxin-2

Regulation collected from pathway and interaction resources:
- ABL1 (Tyrosine-protein kinase ABL1) inhibits PRDX2 [SIGNOR; PMID 20178744]
- LCK (Tyrosine-protein kinase Lck) inhibits PRDX2 [SIGNOR; PMID 20178744]
- PDGFRB (Platelet-derived growth factor receptor beta) acts on PRDX2 [HPRD, PhosphoPoint; PMID 15902258]
- SYK (Tyrosine-protein kinase SYK) acts on PRDX2 [PhosphoSite; PMID 33535382]
- AR (Androgen receptor) regulates transcription of PRDX2 [HTRIdb; PMID 20610535]
- ARNT (Aryl hydrocarbon receptor nuclear translocator) induces transcription of PRDX2 [Pavlidis2021; PMID 26837221]
- EPAS1 (Endothelial PAS domain-containing protein 1) induces transcription of PRDX2 [PAZAR, Pavlidis2021, DoRothEA confidence D; PMID 26837221]
- HIF1A (Hypoxia-inducible factor 1-alpha) induces transcription of PRDX2 [Pavlidis2021; PMID 26837221]
- hsa-miR-122a;hsa-miR-122 targets the mRNA of PRDX2 [ncRDeathDB; PMID 20859956]
- Phosphorylation at Tyr193 by SYK [PhosphoSite]

Intercellular roles and location: intracellular